Caption: The heat stress and the sphingolipids dynamics in fungi and animals. (A) General effects of heat stress in the sphingolipids biosynthesis and cellular consequences of these effects in fungi. Heat stress in fungi induces the de novo sphingolipid biosynthesis, mediated by the regulatory module Pkh-Ypk-Orm. As a result, the levels of most sphingolipid species increase, except for MIPC. The behavior of GlcCer is not clear. Intermediates of the biosynthesis pathway perform several signaling functions that impact on different processes, such as cell cycle arrest, proteolysis, accumulation of the trehalose and regulation of translation. More details in the text. (B) Consequences of heat stress for the sphingolipids synthesis and other processes in animal and human cells. Heat stress in animal and human cells induces the synthesis of Cer and Sph through the de novo biosynthesis pathway and / or the sphingomyelinase pathway, depending on the cell type. As a consequence, cellular processes such as apoptosis and dephosphorylation of proteins that participate in the regulation of mRNA splicing are activated. In parallel, the expression and activation of HSPs are induced by heat shock and these proteins connect with many points in the sphingolipids biosynthesis pathway. Additionally, heat shock favors the activity of phospholipases, increasing the levels of lysophospholipids, which also seem to play a role in the response to heat shock mediated by HSPs and MAPKs. More details in the text. SLs: sphingolipids; DHS: dihydrosphingosine; PHS: phytosphingosine; DHS-1P: dihydrosphingosine-1-phosphate; PHS-1P: phytosphingosine-1-phosphate; Cer: ceramide; GlcCer: glucosylceramide; IPC: inositolphosphorylceramide; MIPC: mannosylinositol phosphorylceramide; Sph: sphingosine; Sph-1P: sphingosine phosphate; HSPs: heat shock proteins; LPLs: lysophospholipids; SM: sphingomyelin.
Paper: The dynamics and role of sphingolipids in eukaryotic organisms upon thermal adaptation. João Henrique Tadini Marilhano Fabri, et al. Prog Lipid Res. ;80:101063-101063. PMC7674228, F2
Pathway figure: Heat stress and the sphingolipids dynamics in fungi and animals
